Compound: Lupeol acetate
KEGG compound C08630
Also called: 3-Acetyllupeol

Properties
  Formula: C32H52O2
  Exact mass: 468.3967
  Mol weight: 468.75

Classification
  Lipids > PR  Prenol lipids > PR01 Isoprenoids > PR0106 C30 isoprenoids (triterpenes) > PR010614 Lupane triterpenoids
  Phytochemical compounds > Terpenoids > Triterpenoids (C30) > Lupanes

Cross-references
  CAS: 1617-68-1
  PubChem: 10823
  ChEBI: 69744
  LIPIDMAPS: LMPR0106130002
  KNApSAcK: C00003750
  NIKKAJI: J145.292D
